Pentose phosphate pathway in Haloferax volcanii (strain ATCC 29605 / DSM 3757 / JCM 8879 / NBRC 14742 / NCIMB 2012 / VKM B-1768 / DS2) (Halobacterium volcanii)

Class: Carbohydrate degradation

Member: NAD-dependent glucose-6-phosphate dehydrogenase, gene azf (HVO_0511), UniProt D4GS48, EC 1.1.1.388
  D-glucose 6-phosphate + NAD(+) = 6-phospho-D-glucono-1,5-lactone + NADH + H(+) [RHEA:38215] PMID:25836736
  Evidence for the pathway: experimental (PMID:25836736)
Member: 6-phosphogluconate dehydrogenase, NAD(+)-dependent, decarboxylating, gene gndA (HVO_1830), UniProt D4GST8, EC 1.1.1.343
  6-phospho-D-gluconate + NAD(+) = D-ribulose 5-phosphate + CO2 + NADH [RHEA:33023] PMID:25836736
  Evidence for the pathway: experimental (PMID:25836736)
